Glycerate kinase (gene GLYCTK, UniProt Q2KJF7, BMDBP01141)

Organism: Bos taurus
Type: enzyme
EC: 2.7.1.31
General function: Carbohydrate transport and metabolism

Associated metabolites
ADP

Pathways
Glycerolipid Metabolism (SMP0087230); Glycine and Serine Metabolism (SMP0087245)